geranyl pyrophosphate biosynthesis

Organism: Arabidopsis thaliana
Source: AraCyc PMN 17

Identifier: PWY-5122
Pathway class: All-trans Polyprenyl Diphosphate Biosynthesis
Linked pathways: geranyl pyrophosphate -> trans, trans-farnesyl pyrophosphate biosynthesis -> monoterpene biosynthesis
References: PMID 11069698, 10557273, 14725857

Summary:
Supporting evidence for this pathway in Arabidopsis thaliana col: This pathway is on the list of Common Viridiplantae Pathways (CVP) generated for the COMET project, which includes pathways that are thought to be present in all or most Viridiplantae species including algae. All UPP pathways are automatically imported into databases regardless of Pathologic predictions. Summary from MetaCyc: General Background Geranyl diphosphate (geranyl pyrophosphate, GPP) is the universal precursor of several classes of compounds, including the monoterpenes, a diverse group of compounds crucial for numerous biological roles. In plants monoterpenes are involved in defence against herbivores and pathogens, allelopathic interactions and pollination. Monoterpenes are also amongst the most important constituents of flavorings and fragrances for human consumption and can serve as therapeutic agents in human medicine (for review see [PMID 11069698]). GPP is produced by geranyl pyrophosphate synthases which catalyze the condensation of isopentenyl pyrophosphate (isopentenyl pyrophosphate, IPP) with prenyl pyrophosphate (DMAPP) following a head-to-tail mechanism. In plants GPP is synthesized in plastids; IPP and DMAPP originate from the methylerythritol phosphate pathway I.

Reaction steps:
1. prenyl pyrophosphate + isopentenyl pyrophosphate => geranyl pyrophosphate + pyrophosphate (EC 2.5.1.1; GPPSYN-RXN)
   enzyme: dimethylallyltranstransferase, encoded by FPS1 (AT5G47770); evidence: PMID 8631820, 7858223. Note: The Arabidopsis thaliana gene FPS1 was shown to complement the mutant phenotype of the Saccharomyces cerevisiae mutant strain CC25 which bears a leaky mutation (erg20) preventing the condensation of GPP with IPP to form FPP, resulting in a lethal phenotype [PMID 7858223]. The complementation experiment therefore demonstrates the ability of FPS to catalyze the conversion of GPP into FPP. Moreover, the Arabidopsis gene was also able to complement another S. cerevisiae mutant strain (DD163) where the FPP synthase gene was fully disrupted, showing that the FPS1 catalyzes both IPP condensation steps [PMID 7858223].
   enzyme: Heterodimeric geranylgeranyl pyrophosphate synthase large subunit 2, encoded by GGPS2 (AT2G23800); evidence: PMID 10759500, 9150607. Note: The Arabidopsis thaliana gene GGPS2 when expressed in recombinant E.coli was shown to encode for a protein catalyzing the condensation of farnesyl pyrophosphate (FPP) and isopentenyl pyrophosphate (IPP) to produce geranylgeranyl diphosphate (GGPP) [PMID 9150607]. In the same study, Arabidopsis GGPS2 was expressed in a strain of E.coli containing all the metabolic E. uredovora genes required for the biosynthesis of carotenoids from GGPP. This systems uses a visible screen (yellow color) to determine the expression of a protein with geranylgeranyl pyrophosphate synthase activity such as AtGGPS2 [PMID 9150607]. In planta, the protein was shown to be localized in the endoplasmic reticulum of epidermal cells and leaf guard cells, most likely in its membrane [PMID 10759500].
   enzyme: dimethylallyltranstransferase, encoded by AT4G38460, AT3G14510, AT3G14530
   enzyme: geranylpyrophosphate synthase, encoded by GPPS (AT2G34630); evidence: PMID 11069698. Note: The Arabidopsis thaliana protein encoded by the GPPS gene was expressed in E. coli. Extracts of the bacteria recombinantly expressing the heterologous protein were shown to catalyze the condensation of DMAPP and IPP into GPP [PMID 11069698]. The protein fused to the reporter GFP was shown to localize in the chloroplasts of Arabidopsis leaves. The enzyme was not able to accept any other allylic diphosphate substrates (GPP, FPP, GGPP) for prenyl condensation [PMID 11069698].
   enzyme: Geranylgeranyl pyrophosphate synthase 6, mitochondrial, encoded by GGPS6 (AT1G49530); evidence: PMID 9349257, 10759500. Note: The Arabidopsis thaliana gene GGPS6 when expressed in recombinant E.coli was shown to encode for a protein catalyzing the condensation of farnesyl pyrophosphate (FPP) and isopentenyl pyrophosphate (IPP) to produce geranylgeranyl diphosphate (GGPP) [PMID 9349257]. In the same study, Arabidopsis GGPS6 was expressed in a strain of E.coli containing all the metabolic E. uredovora genes required for the biosynthesis of carotenoids from GGPP. This systems uses a visible screen (yellow color) to determine the expression of a protein with geranylgeranyl pyrophosphate synthase activity such as AtGGPS6 [PMID 9349257]. In planta, the protein was shown to be localized in the mitochondria of hypocotyl epidermal cells [PMID 10759500].
   enzyme: dimethylallyltranstransferase, encoded by FPS2 (AT4G17190); evidence: PMID 8631820
   enzyme: Geranylgeranyl pyrophosphate synthase 3, chloroplastic, encoded by GGPS3 (AT3G14550); evidence: PMID 10759500. Note: The Arabidopsis thaliana gene GGPS3 when expressed in recombinant E.coli was shown to encode for a protein catalyzing the condensation of farnesyl pyrophosphate (FPP) and isopentenyl pyrophosphate (IPP) to produce geranylgeranyl diphosphate (GGPP) [PMID 10759500]. In planta, this geranylgeranyl pyrophosphate synthase was shown to be translocated into pea chloroplasts; a result that was confirmed by the detection of the GFP-fused protein in the chloroplasts of epidermal cells and leaf guard cells, and in the etioplasts of roots [PMID 10759500].
   enzyme: Geranylgeranyl pyrophosphate synthase 10, mitochondrial, encoded by AT3G20160
   enzyme: Geranylgeranyl pyrophosphate synthase 12, chloroplastic, encoded by AT3G32040
   enzyme: Geranylgeranyl pyrophosphate synthase 7, chloroplastic, encoded by AT2G18620
   enzyme: Heterodimeric geranylgeranyl pyrophosphate synthase large subunit 1, chloroplastic, encoded by GGPS1 (AT4G36810); evidence: PMID 10759500, 8016276. Note: The Arabidopsis thaliana gene GGPS1 when expressed in recombinant E.coli was shown to encode for a protein catalyzing the condensation of farnesyl pyrophosphate (FPP) and isopentenyl pyrophosphate (IPP) to produce geranylgeranyl diphosphate (GGPP) [PMID 10759500]. In planta, the protein was shown to be localized in the chloroplasts of epidermal cells and leaf guard cells, and in the etioplasts of roots [PMID 10759500].
   enzyme: Geranylgeranyl pyrophosphate synthase 11, chloroplastic, encoded by AT3G29430
   enzyme: Geranylgeranyl pyrophosphate synthase 4, encoded by GGPS4 (AT2G18640); evidence: PMID 10759500. Note: The Arabidopsis thaliana gene GGPS4 when expressed in recombinant E.coli was shown to encode for a protein catalyzing the condensation of farnesyl pyrophosphate (FPP) and isopentenyl pyrophosphate (IPP) to produce geranylgeranyl diphosphate (GGPP) [PMID 10759500]. In planta, this geranylgeranyl pyrophosphate synthase was shown to be localized in the endoplasmic reticulum of epidermal cells and leaf guard cells, most likely in its membrane [PMID 10759500].

Genes (15): FPS1, GGPS2, GGR, AT3G14510, GPS1, GGPS6, FPS2, GGPS3, AT3G20160, AT3G32040, AT2G18620, GGPS1, AT3G29430, AT3G14530, GGPS4
